Pttg1ip (MGI:MGI:2652132)
GO-CAM causal activity model. Organism: Mus musculus.

Annotated activities:
- Pttg1ip acts causally upstream of or within negative regulation of intrinsic apoptotic signaling pathway by p53 class mediator [GO_REF:0000008]
- Pttg1ip acts causally upstream of or within negative regulation of DNA damage response, signal transduction by p53 class mediator [GO_REF:0000008]
- Pttg1ip acts causally upstream of or within positive regulation of protein catabolic process [GO_REF:0000008]
- Pttg1ip acts causally upstream of or within positive regulation of protein ubiquitination [GO_REF:0000008]
- Pttg1ip has p53 binding [GO_REF:0000008]